EZH2
Organism: Homo sapiens

Complexes listed under this subunit:
1. EZH2, USP7 x2 [PDB; PDB:6p5l]
2. EED-EZH2-PHF19 complex: EED, EZH2, PHF19 [CORUM; PMID 21143197]
3. EED-EZH-YY1 polycomb complex: EED, YY1, EZH2 [CORUM, Compleat; PMID 11158321]
4. Polycomb repressive complex 4: EED, EZH2, SIRT1 [CORUM, Compleat; PMID 15684044]
5. EED-EZH polycomb complex: EED x2, EZH2 x2 [CORUM, Compleat, PDB; PMID 9584199; PDB:5u62, PDB:5h15, PDB:6lo2, PDB:5h14, PDB:5gsa, PDB:5h24, PDB:5h25, PDB:7qjg]